Reaction catalysed:
- beta-dihydromenaquinone-9 + 2 reduced [2Fe-2S]-[ferredoxin] + O2 + 2 H(+) = omega-hydroxy-beta-dihydromenaquinone-9 + 2 oxidized [2Fe-2S]-[ferredoxin] + H2O
Rhea reactions: beta-dihydromenaquinone-9 + 2 reduced [2Fe-2S]-[ferredoxin] + O2 + 2 H(+) = omega-hydroxy-beta-dihydromenaquinone-9 + 2 oxidized [2Fe-2S]-[ferredoxin] + H2O (RHEA:56680)
Cofactors recorded on its proteins: heme (3)

Swiss-Prot proteins (3 in 3 organisms):
- Mycobacterium bovis (strain ATCC BAA-935 / AF2122/97): cyp128 (P63714)
- Mycobacterium tuberculosis (strain ATCC 25618 / H37Rv): cyp128 (P9WPN7)
- Mycobacterium tuberculosis (strain CDC 1551 / Oshkosh): cyp128 (P9WPN6)

This is EC 1.14.15.27, beta-dihydromenaquinone-9 omega-hydroxylase.
Other names: CYP128
Class: Oxidoreductases (EC 1.-.-.-) > Acting on paired donors, with incorporation or reduction of molecular oxygen. The oxygen incorporated need not be derived from O2 (EC 1.14.-.-) > With reduced iron-sulfur protein as one donor, and incorporation of one atom of oxygen (EC 1.14.15.-)
Comments:
- The bacterial cytochrome P450 enzyme is involved in the biosynthesis of omega-sulfo-beta-dihydromenaquinone-9 by members of the Mycobacterium tuberculosis complex.
